# wingless-type MMTV integration site family, member 10A (WNT10A)
Organism: Homo sapiens

Receptors in cell-cell communication lists:
FZD 1-10: listed by Kirouac 2010